# BAI1-associated protein 2-like protein 2
KEGG ortholog K23645
Symbol: BAIAP2L2

Functional classification
  KEGG Orthology (KO) > Brite Hierarchies > Protein families: genetic information processing > Membrane trafficking
  Membrane trafficking > Endocytosis > Bin/Amphiphysin/Rvs (BAR) family proteins > I-BAR proteins

Genes in model organisms
  Homo sapiens (human): BAIAP2L2
  Mus musculus (house mouse): Baiap2l2
  Rattus norvegicus (rat): Baiap2l2
  Danio rerio (zebrafish): baiap2l2a, baiap2l2b

Cross-references
  GO: 0008093

References
  Veltman DM et al. Functional analysis of Dictyostelium IBARa reveals a conserved role of the I-BAR domain in endocytosis. Biochem J 436:45-52 (2011) PMID:21401524
